pantogab
Homo sapiens, Comparative Toxicogenomics Database, MeSH C016030

Pantogab results in decreased activity of protein:
- PANK1, PANK2, PANK3 (PMID 17379144)
